Organism: Bos taurus
Type: enzyme
General function: Energy production and conversion

Associated metabolites
Ubiquinol; QH2; NADH; Ubiquinone; Ubiquinol-6

Protein: NADH-ubiquinone oxidoreductase chain 1 (gene ND1, UniProt Q7JAT6, BMDBP00341)